DTWD1 (Homo sapiens): relations recorded in Comparative Toxicogenomics Database
Gene-to-gene relations here were derived automatically, often by joining two papers through a shared chemical. They need not mean that one gene acts on the other.

DTWD1 has its expression controlled by NOG [PMID 27188386]; PPARA [PMID 19710929].
DTWD1 has its state changed by AQP7 [PMID 11972053, 32406909]; AQP9 [PMID 11972053, 19341753, 32406909]; AS3MT [PMID 28537708, 32406909]; CTSL [PMID 23968587, 32406909]; GSTO1 [PMID 16930657, 32406909]; PNP [PMID 12928150, 19248796, 32406909]; SLCO1B1 [PMID 16479312, 32406909].
DTWD1 is affected by 2-methylcholine [PMID 21179406]; 5-fluorouracil [PMID 33770205]; acrolein [PMID 32699268]; acrylamide [PMID 32763439]; aflatoxin B1 [PMID 27153756]; aflatoxin M1 [PMID 30928695]; all-trans-retinoic acid [PMID 33167477]; alpha-pinene [PMID 32699268]; arsenite(3-) [PMID 32406909]; bisphenol A [PMID 31601247]; butyric acid [PMID 33770205]; calcitriol [PMID 16002434]; camptothecin [PMID 33770205]; cisplatin [PMID 27392435]; copper(II) sulfate [PMID 19549813]; cyclosporin A [PMID 27989131]; dicrotophos [PMID 28302478]; dorsomorphin [PMID 27188386]; ethyl methanesulfonate [PMID 23649840]; formaldehyde [PMID 23649840]; fulvestrant [PMID 31601247]; garcinol [PMID 33770205]; methyl methanesulfonate [PMID 23649840]; nickel atom [PMID 25583101]; ozone [PMID 32699268].
DTWD1 is affected by panobinostat [PMID 33770205]; paracetamol [PMID 21420995]; phenylmercury acetate [PMID 26272509, 27188386]; pirinixic acid [PMID 19710929]; pomalidomide [PMID 30067223]; quercetin [PMID 21632981]; quercitrin [PMID 25193878]; sodium arsenite [PMID 25493608]; temozolomide [PMID 31758290]; trichostatin A [PMID 28542535]; urethane [PMID 28818685]; valproic acid [PMID 21427059, 23179753, 25979313]; volatile organic compound [PMID 32699268]; vorinostat [PMID 27188386].
DTWD1 is in a complex with G3BP1.